Organism: Rattus norvegicus
Assembly: Heteropentamer

Components:
Chrna3 processed chain (Neuronal acetylcholine receptor subunit alpha-3, UniProt P04757-PRO_0000000348)
Chrnb4 processed chain (Neuronal acetylcholine receptor subunit beta-4, UniProt P12392-PRO_0000000391)
Chrna6 processed chain (Neuronal acetylcholine receptor subunit alpha-6, UniProt P43143-PRO_0000000363)

Ligands: acetylcholine (CHEBI:15355); nicotine (CHEBI:18723)
ChEMBL targets: CHEMBL3137276
Evidence: biological system reconstruction evidence based on paralogy evidence used in manual assertion (ECO:0005546)
References: PMID 10353988, PMID 25460185, PMID 10385679, PMID 19481063, PMID 19126755

Complex: Neuronal nicotinic acetylcholine receptor complex, alpha3-alpha6-beta4
Complex Portal accession: CPX-211
Also called: neuronal nicotinic acetylcholine-gated receptor-channel complex; neuronal nicotinic cholinergic receptor complex; neuronal acetylcholine receptor; alpha3-alpha6-beta4; neuronal nicotinic acetylcholine-gated ion channel complex; neuronal nicotinic acetylcholine-gated cation channel complex; neuronal nicotinic acetylcholine-gated receptor complex; ionotropic acetylcholine receptor complex

A ligand-gated ion channel receptor complex that is sensitive to endogenous achetylcholine and exogenous nicotinic agents. Ligand binding causes a conformational change of the receptor resulting in the formation of a pore that is permeable to Na+ and/or Ca2+ (inward) and K+ (outward) thereby depolarising the neuron. Mediates fast, short-lived synaptic transmission of neurotransmitters. (Mainly found in chick retina). Upregulated by pro-inflammatory cytokines, like TNF-alpha.

Properties: Pentamer with uncertain stoichiometry. The alpha subunit always supplies the ‘plus’-side of the ligand binding interface and determines ligand affinity whilst any subunit can supply the ‘minus’-binding side which determines ligand selectivity. At least two ligand binding sides are present. Each subunit has four transmembrane domains and the transmembrane domains 2 line the channel influencing channel conductance and ion selectivity. Signal sequences guide cotranslational assembly in the ER membrane. Palmitoylation of cysteine residues during assembly influence cell-specific expression on the plasma membrane. N-linked, NH2-terminal glycosylation is required for insertion into the plasma membrane. Phosphorylation of the cytoplasmic loop regulates assembly, expression and function. MW ~290 kD for pentamer.

Gene Ontology: acetylcholine-gated cation channel activity (GO:0022848); membrane depolarization (GO:0051899); nicotinic acetylcholine-gated receptor-channel complex (GO:0005892); acetylcholine binding (GO:0042166)